Mechanism for the Inhibition of Neural Progenitor Cell Proliferation by Cocaine
A Mechanism for the Inhibition of Neural Progenitor Cell Proliferation by Cocaine. Chun-Ting Lee, et al. PLoS Med. 2008 Jun;5(6):e117. PMC2504032, Figure 8

During cortical neurogenesis, ventricular progenitors (blue) withdraw from the cell cycle (pink) and start to differentiate and migrate to their specific destinations to form cortical layers. Exposure to cocaine during neocortical development causes rapid ROS accumulation in ER via cytochrome P450 dependent N-oxidative metabolism. ROS-induced oxidative ER stress leads to activation of the PERK/eIF2α/ATF4 pathway. ATF4 represses the transcription of cyclin A2 in neural progenitor cells. Blocking cell cycle progression by cyclin A down-regulation may result in fewer immature neurons migrating into the cortex to form the cortical layers. I, III, IV, V, and VI, cortical layers I, III, IV, V, and VI; IZ, intermediate zone; SP, superficial portion of the intermediate zone; SVZ, subventricular zones; VZ, ventricular zone. Up-regulation or activation of transcripts or proteins is denoted by ↑; down-regulation or inactivation of transcripts or proteins is denoted by ↓. Changes indicated by red arrows were confirmed by quantitative real-time RT-PCR or Western blot analysis in this study.

Candidate Homo sapiens genes, from OCR of the figure and alias matching: EIF2A, ATF4, CCNA2, CDK2
